Overview of acetyl-CoA metabolism in Escherichia coli and the biosynthesis pathway of NAG
Metabolic engineering for efficient supply of acetyl-CoA from different carbon sources in Escherichia coli. Shasha Zhang, et al. Microb Cell Fact. 2019;18:130. PMC6685171, F1
